MK signalling
Organism: Mus musculus
Source: CellChatDB v2

Ligand -> receptor pairs (+ joins subunits):
1. Mdk -> Sdc1 (secreted signaling; PMID 28356350)
2. Mdk -> Sdc2 (secreted signaling; PMID 28356350)
3. Mdk -> Sdc4 (secreted signaling; PMID 28356350)
4. Mdk -> Ptprz1 (secreted signaling; PMID 28356350)
5. Mdk -> Itga4+Itgb1 (secreted signaling; PMID 28356350)
6. Mdk -> Itga6+Itgb1 (secreted signaling; PMID 28356350)
7. Mdk -> Lrp1 (secreted signaling; PMID 28356350)
8. Mdk -> Ncl (secreted signaling; PMID 28356350)
9. Mdk -> Alk (secreted signaling; PMID 19459784)

Ligand-side genes: Mdk (Midkine)
Receptor genes: Alk (ALK tyrosine kinase receptor); Itga4 (Integrin alpha-4); Itga6 (Integrin alpha-6); Itgb1 (Integrin beta-1); Lrp1 (Prolow-density lipoprotein receptor-related protein 1); Ncl; Ptprz1 (Receptor-type tyrosine-protein phosphatase zeta); Sdc1 (Syndecan-1); Sdc2 (Syndecan-2); Sdc4 (Syndecan-4)